# N4-bis(aminopropyl)spermidine synthase
KEGG ortholog K07057
Symbol: bpsA
EC: 2.5.1.128

Functional classification:
- KEGG Orthology (KO) > Not Included in Pathway or Brite > Unclassified: metabolism > Enzymes with EC numbers
- Enzymes > 2. Transferases > 2.5  Transferring alkyl or aryl groups, other than methyl groups > 2.5.1  Transferring alkyl or aryl groups, other than methyl groups (only sub-subclass identified to date) > 2.5.1.128  N4-bis(aminopropyl)spermidine synthase

Cross-references:
- COG: COG1568

References:
- Okada K et al. Identification of a novel aminopropyltransferase involved in the synthesis of branched-chain polyamines in hyperthermophiles. J Bacteriol 196:1866-76 (2014) doi:10.1128/JB.01515-14
